Relations of Homo sapiens ATP6V0C in Recon X, through Pathway Commons
The pairs below are inferred automatically from reactions and complexes. Any citations are for those, not for the pair itself.

ATP6V0C catalyses a step that follows the step catalysed by ABTB2 [PMID 1657986, 10224039, 12054464, 12628346]; AQP8 [PMID 10224039, 12628346, 15749715]; CA1 [PMID 120192, 234739, 1554744, 2169869, 3080418, 4994926 and 21 more]; CA12 [PMID 7574487, 10224039, 11101628, 11172051, 11676494, 12628346 and 1 more]; CA13 [PMID 120192, 234739, 1554744, 2169869, 3080418, 4994926 and 21 more]; CA2 [PMID 120192, 234739, 1554744, 2169869, 3080418, 4994926 and 21 more]; CA3 [PMID 120192, 234739, 1554744, 2169869, 3080418, 4994926 and 21 more]; CA4 [PMID 7574487, 10224039, 11101628, 11172051, 11676494, 12628346 and 1 more]; CA7 [PMID 120192, 234739, 1554744, 2169869, 3080418, 4994926 and 21 more]; CA9 [PMID 7574487, 10224039, 11101628, 11172051, 11676494, 12628346 and 1 more]; CAT [PMID 1657986, 10224039, 12054464, 12628346]; ITPA [PMID 10224039, 10727395, 12628346]; NME1 [PMID 9572882, 9916796, 9924799, 10224039, 10888887, 12628346 and 3 more]; NME1-NME2 [PMID 10224039, 12628346]; NME2 [PMID 9572882, 9916796, 9924799, 10224039, 10888887, 12628346 and 3 more]; NME3 [PMID 9572882, 9916796, 10224039, 10888887, 12628346, 18157129 and 2 more]; NME4 [PMID 9098850, 9572882, 9916796, 10224039, 10888887, 12628346 and 3 more]; NME5 [PMID 9572882, 9916796, 10224039, 10888887, 12628346, 18157129 and 2 more]; NME6 [PMID 9572882, 9916796, 10224039, 10888887, 12628346, 18157129 and 2 more]; NME7 [PMID 9572882, 9916796, 10224039, 10888887, 12628346, 18157129 and 2 more]; NUDT2 [PMID 7767787, 9479504, 10224039, 12628346]; PKLR [PMID 1896471, 2040271, 3126495, 10224039, 11960989, 12628346 and 5 more]; PKM [PMID 1896471, 2040271, 3126495, 10224039, 11960989, 12628346 and 5 more]; SGPL1 [PMID 1459, 8132483, 10224039, 12628346, 14598172, 18406340]; SLC25A19 [PMID 10224039, 11226231, 12628346].
ATP6V0C catalyses a step that follows the step catalysed by SLC25A4 [PMID 2648994, 5840415, 5857365, 9587671, 10224039, 11809823 and 4 more]; SLC5A1 [PMID 2490366, 8063771, 10224039, 11024018, 11034615, 12628346 and 1 more]; TMEM54 [PMID 10224039, 12628346].
ATP6V0C catalyses a step that precedes the step catalysed by AK1 [PMID 40615, 10224039, 11912132, 12628346, 17662945]; AK5 [PMID 9434148, 10224039, 12628346]; AK7 [PMID 10224039, 12628346]; GUK1 [PMID 177353, 211390, 6248551, 8663313, 10224039, 12628346 and 1 more]; MTAP [PMID 2543672, 3091600, 6785752, 10224039, 12628346, 16000004 and 2 more]; NME1 [PMID 9572882, 9916796, 9924799, 10224039, 10888887, 12628346 and 3 more]; NME1-NME2 [PMID 10224039, 12628346]; NME2 [PMID 9572882, 9916796, 9924799, 10224039, 10888887, 12628346 and 3 more]; NME3 [PMID 9572882, 9916796, 10224039, 10888887, 12628346, 18157129 and 2 more]; NME4 [PMID 9098850, 9572882, 9916796, 10224039, 10888887, 12628346 and 3 more]; NME5 [PMID 9572882, 9916796, 10224039, 10888887, 12628346, 18157129 and 2 more]; NME6 [PMID 9572882, 9916796, 10224039, 10888887, 12628346, 18157129 and 2 more]; NME7 [PMID 9572882, 9916796, 10224039, 10888887, 12628346, 18157129 and 2 more]; PKLR [PMID 1896471, 2040271, 3126495, 10224039, 11960989, 12628346 and 5 more]; PKM [PMID 1896471, 2040271, 3126495, 10224039, 11960989, 12628346 and 5 more]; PYGB [PMID 2667896, 3346228, 10224039, 10949035, 12628346, 17662945]; PYGL [PMID 2667896, 3346228, 10224039, 10949035, 12628346, 17662945]; PYGM [PMID 2667896, 3346228, 10224039, 10949035, 12628346, 17662945]; RRM1 [PMID 10224039, 12628346, 14729598]; RRM2 [PMID 10224039, 12628346, 14729598]; SGPL1 [PMID 1459, 8132483, 10224039, 12628346, 14598172, 18406340]; SLC25A4 [PMID 2648994, 5840415, 5857365, 9587671, 10224039, 11809823 and 4 more]; TMEM54 [PMID 10224039, 12628346].
ATP6V0C controls consumption of ATP(4-) [PMID 10224039, 12628346, 17662945]; water [PMID 10224039, 12628346, 17662945].
ATP6V0C controls production of ADP [PMID 10224039, 12628346]; hydrogenphosphate [PMID 10224039, 12628346, 17662945]; proton [PMID 10224039, 12628346].
ATP6V0C is in a complex with ATP6V0A1 [PMID 14681455, 32001091, 33065002]; ATP6V0A2 [PMID 14681455, 32001091, 33065002]; ATP6V0A4 [PMID 14681455, 32001091, 33065002]; ATP6V0B [PMID 14681455, 32001091, 33065002]; ATP6V0D1 [PMID 25002183]; ATP6V0D2; ATP6V0E1; ATP6V1A [PMID 14681455, 25002183, 32001091, 33065002]; ATP6V1B2 [PMID 25002183]; ATP6V1C2; ATP6V1D [PMID 14681455, 32001091, 33065002]; ATP6V1E1; ATP6V1F [PMID 14681455, 32001091, 33065002]; ATP6V1G1; ATP6V1H [PMID 14681455, 32001091, 33065002]; TCIRG1 [PMID 14681455, 32001091, 33065002].